iCN718: Coenzymes and prosthetic groups
Organism: Acinetobacter baumannii AYE
1 reaction and 3 genes.

1. Folate reductase (FOLR2), EC 1.5.1.3
   7,8-Dihydrofolate + NADP+ -> Folate + NADPH  (cytosol)
   Genes: ABAYE_RS16490 or ABAYE_RS19460 or ABAYE_RS18090
   Rhea 31104, 31103; KEGG R02236; MetaNetX MNXR97400